Organism: Pseudomonas fluorescens (strain SBW25)

Sub-pathway: L-threonine from L-aspartate
Step 1 of 5: Aspartate kinase, gene PFLU_4747, UniProt C3JXY0, EC 2.7.2.4
  L-aspartate + ATP = 4-phospho-L-aspartate + ADP [RHEA:23776] PMID:4357740, PMID:4357741
  Regulation: Activated by L-lysine, L-methionine, and L-isoleucine. L-threonine, at low concentrations, is a mild activator and has a weak inhibitory effect only at concentrations over 10 mM. Strongly feedback inhibited by the concerted combination of L-lysine and L-threonine and slightly feedback inhibited by the concerted combination of L-threonine and L-methionine. Activated by the combination of L-methionine and L-lysine, L-methionine and L-isoleucine and L-lysine and L-isoleucine.
  Location: Cytoplasm

Pathway: L-threonine biosynthesis (amino-acid biosynthesis) in Pseudomonas fluorescens (strain SBW25).
